Glycine and Serine Metabolism in Escherichia coli str. K-12 substr. W3110
Subsystem of iY75_1357, a genome-scale metabolic model of Escherichia coli str. K-12 substr. W3110. It holds 14 reactions and 14 genes.

1. D-serine dehydrogenase
   NADP+ + D-Serine ⇌ 2-Aminomalonate semialdehyde + H+ + NADPH  (cytosol)
   Genes: Y7U_RS08085

2. L-serine dehydrogenase, EC 1.1.1.276
   NADP+ + L-Serine ⇌ 2-Aminomalonate semialdehyde + H+ + NADPH  (cytosol)
   Genes: Y7U_RS08085

3. Glycerate kinase, EC 2.7.1.31, 2.7.1.165
   ATP + (R)-Glycerate → D-Glycerate 2-phosphate + ADP + H+  (cytosol)
   Genes: Y7U_RS16190

4. N-methyltryptophan oxidase, EC 1.5.3.2
   N-Methyltryptophan + H2O + O2 → Formaldehyde + Hydrogen peroxide + L-Tryptophan  (cytosol)
   Genes: solA

5. Phosphoglycerate dehydrogenase, EC 1.1.1.95
   3-Phospho-D-glycerate + NAD+ → 3-Phosphohydroxypyruvate + H+ + NADH  (cytosol)
   Genes: Y7U_RS15125

6. Phosphoserine transaminase, EC 2.6.1.52
   3-Phosphohydroxypyruvate + L-Glutamate → 2-Oxoglutarate + O-Phospho-L-serine  (cytosol)
   Genes: Y7U_RS04710

7. Phosphoserine phosphatase (L-serine), EC 3.1.3.3
   H2O + O-Phospho-L-serine → Phosphate + L-Serine  (cytosol)
   Genes: serB

8. Glycine hydroxymethyltransferase, reversible, EC 2.1.2.1
   L-Serine + 5,6,7,8-Tetrahydrofolate ⇌ Glycine + H2O + 5,10-Methylenetetrahydrofolate  (cytosol)
   Genes: Y7U_RS13295

9. Glycine C-acetyltransferase, EC 2.3.1.29, 2.3.1.37
   Acetyl-CoA + Glycine ⇌ L-2-Amino-3-oxobutanoate + CoA  (cytosol)
   Genes: Y7U_RS19030

10. L-serine deaminase, EC 4.3.1.15, 4.3.1.19, 4.3.1.17
   L-Serine → Ammonium + Pyruvate  (cytosol)
   Genes: Y7U_RS16135 or Y7U_RS09505 or Y7U_RS09505 or tnaA

11. Phospho-L-serine phosphatase (periplasmic), EC 3.1.3.3
   H2O + O-Phospho-L-serine → Phosphate + L-Serine  (periplasm)
   Genes: aphA

12. Sarcosine oxidase, EC 1.5.3.1
   H2O + O2 + Sarcosine → Formaldehyde + Glycine + Hydrogen peroxide  (cytosol)
   Genes: solA

13. D-serine deaminase, EC 4.3.1.18
   D-Serine → Ammonium + Pyruvate  (cytosol)
   Genes: Y7U_RS12380

14. L-threonine dehydrogenase, EC 1.1.1.103
   NAD+ + L-Threonine → L-2-Amino-3-oxobutanoate + H+ + NADH  (cytosol)
   Genes: tdh